Cellular senescence
KEGG reference pathway map04218
Class: Cellular Processes > Cell growth and death

Cellular senescence is a state of irreversible cellular arrest and can be triggered by a number of factors, such as telomere shortening, oncogene activation, irradiation, DNA damage and oxidative stress. It is characterized by enlarged flattened morphology, senescence-associated beta-galactosidase (SA-b-gal) activity, secretion of inflammatory cytokines, growth factors and matrix metalloproteinases, as part of the senescence-associated secretory phenotype (SASP). Cellular senescence is functionally associated with many biological processes including aging, tumor suppression, placental biology, embryonic development, and wound healing.

Interactions and regulation
* Key: -> activation, -| inhibition, => induced expression, =| repressed expression, --- binding, -+- dissociation, ..> indirect effect, -/- lost interaction, ... state change.
* TGFB1/TGFB2/TGFB3 -> TGFBR1/TGFBR2
* TGFBR1/TGFBR2 -> SMAD2/SMAD3
* SMAD2/SMAD3 => CDKN2B
* CDKN2B -| the complex of CDK4/CDK6 + CCND1/CCND2/CCND3
* the complex of CDK4/CDK6 + CCND1/CCND2/CCND3 -| RB1/RBL1/RBL2 (phosphorylation)
* RB1/RBL1/RBL2 -| transcription factor E2F1 group (transcription factor E2F1, transcription factor E2F2, transcription factor E2F3, E2F4_5)
* transcription factor E2F1 group => MYBL2; FOXM
* MYBL2 --- LIN9 group (LIN9, LIN37, LIN52, LIN54, RBBP4)
* FOXM --- LIN9 group
* CDK4/CDK6 --- CCND1/CCND2/CCND3
* MHC1 --- KIR2DL4
* PIK3CA_B_D/PIK3R1_2_3 -| FOXO1/FOXO3 (indirect effect)
* FOXO1/FOXO3 --- SMAD2/SMAD3
* the complex of KIR2DL4 + MHC1 => CDKN1A (indirect effect)
* CDKN1A -| the complex of CDK2 + CCNE
* the complex of CDK2 + CCNE -| RB1/RBL1/RBL2 (phosphorylation)
* SIRT1 -| FOXO3
* FOXO3 => CDKN1A
* CDKN1A -| the complex of CDK2 + CCNA; the complex of CDK2 + CCNE; the complex of CDK4/CDK6 + CCND1/CCND2/CCND3
* the complex of CDK4/CDK6 + CCND1/CCND2/CCND3 -| RB1/RBL1/RBL2 (phosphorylation)
* the complex of CDK2 + CCNE -| RB1/RBL1/RBL2 (phosphorylation)
* the complex of CDK2 + CCNA -> MYBL2 (phosphorylation)
* PTEN -| Phosphatidylinositol-3,4,5-trisphosphate
* Phosphatidylinositol-3,4,5-trisphosphate -> AKT
* AKT -| FOXO3; TSC1/TSC2 (phosphorylation)
* TSC1/TSC2 -| RHEB
* RHEB -> MTOR
* MTOR -> TP53 (indirect effect)
* TP53 => CDKN1A
* the complex of SMAD2/SMAD3 + FOXO1/FOXO3 => CDKN1A
* CDK2 --- CCNE
* KRAS group (KRAS, NRAS, RRAS, RRAS2, MRAS, HRAS) -> PIK3CA_B_D/PIK3R1_2_3; RASSF5; RAF1; CDKN2A
* KRAS group -> Hydroxyl radical/Hydrogen peroxide
* PIK3CA_B_D/PIK3R1_2_3 -> Phosphatidylinositol-3,4,5-trisphosphate
* RASSF5 -> HIPK; PPP1C
* HIPK -> TP53 (phosphorylation)
* PPP1C -> RB1/RBL1/RBL2 (dephosphorylation)
* RAF1 -> MAP2K1/MAP2K2 (phosphorylation)
* MAP2K1/MAP2K2 -> ERK (phosphorylation)
* ERK -> ETS1; P38 (phosphorylation)
* ETS1 => CDKN2A
* CDKN2A -| the complex of CDK4/CDK6 + CCND1/CCND2/CCND3
* P38 -> TP53; CDKN2A (phosphorylation)
* TP53 -> GADD45
* GADD45 -| the complex of CDK1 + CCNB1/CCNB2/CCNB3
* CDKN2A -| MDM2
* MDM2 -| TP53
* Hydroxyl radical/Hydrogen peroxide -> MAP2K3/MAP2K6
* MAP2K3/MAP2K6 -> P38 (phosphorylation)
* MYC -> CDKN2A
* the complex of RASSF5 + FBXW1_11 -| MDM2
* the complex of MRE11 + RAD50 + NBN --- RAD50
* the complex of MRE11 + RAD50 + NBN -> ATM (phosphorylation)
* ATM -| SQSTM1
* ATM -> CHEK2 (phosphorylation)
* CHEK2 -> TP53 (phosphorylation)
* SQSTM1 -| GATA4
* GATA4 => TRAF3IP2; IL1A
* IL1A -> NFKB1/RELA (indirect effect)
* TRAF3IP2 -> NFKB1/RELA (indirect effect)
* the complex of RAD9A/RAD9B + HRAD1 + HUS1 --- HRAD1
* the complex of RAD9A/RAD9B + HRAD1 + HUS1 -> ATR (phosphorylation)
* ATR -> CHEK1 (phosphorylation)
* ATR -| SQSTM1
* CHEK1 -> TP53 (phosphorylation)
* CHEK1 -| CDC25A (phosphorylation)
* CDC25A -> the complex of CDK1 + CCNB1/CCNB2/CCNB3; the complex of CDK2 + CCNE; the complex of CDK4/CDK6 + CCND1/CCND2/CCND3
* the complex of CDK2 + CCNE -| RB1/RBL1/RBL2 (phosphorylation)
* the complex of CDK4/CDK6 + CCND1/CCND2/CCND3 -| RB1/RBL1/RBL2 (phosphorylation)
* SIRT1 -| TP53
* CDK2 --- CCNA
* CDK1 --- CCNB1/CCNB2/CCNB3
* Sirolimus -| MTOR
* MTOR -| EIF4EBP1 (phosphorylation)
* MAPKAPK2 -| ZFP36L (phosphorylation)
* Calcium cation -> CALM; CAPN1/CAPN2
* CAPN1/CAPN2 -> IL1A
* CALM -> PPP3C/PPP3R
* PPP3C/PPP3R -> NFATC1 group (NFATC1, NFATC2, NFATC3, NFATC4) (dephosphorylation)
* SLC25A4S --- the complex of SLC25A4S + VDAC1/VDAC2/VDAC3 + PPID

Orthologs on the map
* phosphatidylinositol-4,5-bisphosphate 3-kinase catalytic subunit alpha/beta/delta (PIK3CA_B_D, K00922) [EC 2.7.1.153]: human PIK3CA, PIK3CB, PIK3CD, PIK3CG
* phosphatidylinositol-3,4,5-trisphosphate 3-phosphatase and dual-specificity protein phosphatase PTEN (PTEN, K01110) [EC 3.1.3.16, 3.1.3.48, 3.1.3.67]: human PTEN; budding yeast TEP1
* calpain-1 (CAPN1, K01367) [EC 3.4.22.52]: human CAPN1
* cyclin-dependent kinase 1 (CDK1, CDC2, K02087) [EC 2.7.11.22, 2.7.11.23]: human CDK1
* cyclin-dependent kinase 4 (CDK4, K02089) [EC 2.7.11.22]: human CDK4
* cyclin-dependent kinase 6 (CDK6, K02091) [EC 2.7.11.22]: human CDK6
* calmodulin (CALM, K02183): human CALML6, CALML5, CALM1, CALM2, CALM3, CALML3, CALML4; budding yeast CMD1
* cyclin-dependent kinase 2 (CDK2, K02206) [EC 2.7.11.22]: human CDK2
* serine/threonine-protein kinase CHEK1 (CHEK1, K02216) [EC 2.7.11.1]: human CHEK1; budding yeast CHK1
* nuclear factor NF-kappa-B p105 subunit (NFKB1, K02580): human NFKB1
* phosphoinositide-3-kinase regulatory subunit alpha/beta/delta (PIK3R1_2_3, K02649): human P3R3URF-PIK3R3, PIK3R5, PIK3R1, PIK3R2, PIK3R3
* C-ets-1 (ETS1, pnt, K02678): human ETS1, ETS2
* cell cycle checkpoint protein (HRAD1, RAD17, K02830) [EC 3.1.11.2]: human RAD1; budding yeast RAD17
* GTPase HRas (HRAS, K02833): human HRAS
* F-box and WD-40 domain protein 1/11 (FBXW1_11, BTRC, K03362): human FBXW11, BTRC
* calpain-2 (CAPN2, K03853) [EC 3.4.22.53]: human CAPN2
* plasminogen activator inhibitor 1 (SERPINE1, PAI1, K03982): human SERPINE1
* serine/threonine-protein phosphatase 2B catalytic subunit (PPP3C, CNA, K04348) [EC 3.1.3.16]: human PPP3CA, PPP3CB, PPP3CC; budding yeast CNA1, CMP2
* RAF proto-oncogene serine/threonine-protein kinase (RAF1, K04366) [EC 2.7.11.1]: human RAF1
* mitogen-activated protein kinase kinase 1 (MAP2K1, MEK1, K04368) [EC 2.7.12.2]: human MAP2K1
* mitogen-activated protein kinase kinase 2 (MAP2K2, MEK2, K04369) [EC 2.7.12.2]: human MAP2K2
* mitogen-activated protein kinase 1/3 (ERK, MAPK1_3, K04371) [EC 2.7.11.24]: human MAPK1, MAPK3; budding yeast FUS3, KSS1
* Myc proto-oncogene protein (MYC, K04377): human MYC
* interleukin 1 alpha (IL1A, K04383): human IL1A
* TGF-beta receptor type-2 (TGFBR2, K04388) [EC 2.7.11.30]: human TGFBR2
* growth arrest and DNA-damage-inducible protein (GADD45, K04402): human GADD45G, GADD45A, GADD45B
* mitogen-activated protein kinase kinase 3 (MAP2K3, MKK3, K04432) [EC 2.7.12.2]: human MAP2K3
* mitogen-activated protein kinase kinase 6 (MAP2K6, MKK6, K04433) [EC 2.7.12.2]: human MAP2K6
* p38 MAP kinase (P38, K04441) [EC 2.7.11.24]: human MAPK14, MAPK11, MAPK13, MAPK12; budding yeast HOG1
* mitogen-activated protein kinase-activated protein kinase 2 (MAPKAPK2, K04443) [EC 2.7.11.1]: human MAPKAPK2
* nuclear factor of activated T-cells, cytoplasmic 1 (NFATC1, NFAT2, K04446): human NFAT5, NFATC1, NFATC2, NFATC3, NFATC4
* tumor protein p53 (TP53, P53, K04451): human TP53
* RAC serine/threonine-protein kinase (AKT, K04456) [EC 2.7.11.1]: human AKT3, AKT1, AKT2
* mothers against decapentaplegic homolog 2 (SMAD2, K04500): human SMAD2, SMAD3
* G1/S-specific cyclin-D1 (CCND1, K04503): human CCND1
* TGF-beta receptor type-1 (TGFBR1, ALK5, K04674) [EC 2.7.11.30]: human TGFBR1
* retinoblastoma-like protein 1 (RBL1, K04681): human RBL1
* transcription factor E2F4/5 (E2F4_5, K04682): human E2F4, E2F5
* cyclin-dependent kinase inhibitor 2B (CDKN2B, P15, K04685): human CDKN2B
* serine-protein kinase ATM (ATM, TEL1, K04728) [EC 2.7.11.1]: human ATM; budding yeast TEL1
* transcription factor p65 (RELA, K04735): human RELA
* voltage-dependent calcium channel L type alpha-1D (CACNA1D, CAV1.3, K04851): human CACNA1D
* inositol 1,4,5-triphosphate receptor type 1 (ITPR1, K04958): human ITPR1
* inositol 1,4,5-triphosphate receptor type 2 (ITPR2, K04959): human ITPR2
* inositol 1,4,5-triphosphate receptor type 3 (ITPR3, K04960): human ITPR3
* transient receptor potential cation channel subfamily V member 4 (TRPV4, K04973): human TRPV4
* transient receptor potential cation channel subfamily M member 7 (TRPM7, CHAK1, K04982) [EC 2.7.11.1]: human TRPM7
* interleukin 6 (IL6, K05405): human IL6
* voltage-dependent anion channel protein 1 (VDAC1, K05862): human VDAC1
* solute carrier family 25 (mitochondrial adenine nucleotide translocator), member 4/5/6/31 (SLC25A4S, ANT, K05863): human SLC25A4, SLC25A5, SLC25A6, SLC25A31; budding yeast PET9, AAC3, AAC1
* peptidyl-prolyl isomerase D (PPID, CYPD, K05864) [EC 5.2.1.8]: human PPID; budding yeast CPR7, CPR6
* G2/mitotic-specific cyclin-B1 (CCNB1, K05868): human CCNB3, CCNB1, CCNB2
* serine/threonine-protein phosphatase 2B regulatory subunit (PPP3R, CNB, K06268): human CHP1, PPP3R1, PPP3R2, CHP2; budding yeast CNB1
* serine/threonine-protein phosphatase PP1 catalytic subunit (PPP1C, K06269) [EC 3.1.3.16]: human PPP1CA, PPP1CB, PPP1CC; budding yeast PPZ2, GLC7, PPZ1, PPQ1
* retinoblastoma-associated protein (RB1, K06618): human RB1
* transcription factor E2F3 (K06620): human E2F1, E2F3
* cyclin-dependent kinase inhibitor 2A (CDKN2A, P16, K06621): human CDKN2A
* cyclin-dependent kinase inhibitor 1A (CDKN1A, P21, K06625): human CDKN1A
* G1/S-specific cyclin-E1 (CCNE, K06626): human CCNE1, CCNE2
* cyclin-A (CCNA, K06627): human CCNA2, CCNA1
* serine/threonine-protein kinase ATR (ATR, K06640) [EC 2.7.11.1]: human ATR
* serine/threonine-protein kinase CHEK2 (CHEK2, K06641) [EC 2.7.11.1]: human CHEK2; budding yeast DUN1
* E3 ubiquitin-protein ligase Mdm2 (MDM2, K06643) [EC 2.3.2.27]: human MDM2
* M-phase inducer phosphatase 1 (CDC25A, K06645) [EC 3.1.3.48]: human CDC25A
* MHC class I antigen (MHC1, K06751): human HLA-A, HLA-B, HLA-C, HLA-E, HLA-F, HLA-G
* forkhead box protein O1 (FOXO1, K07201): human FOXO1
* serine/threonine-protein kinase mTOR (MTOR, FRAP, K07203) [EC 2.7.11.1]: human MTOR; budding yeast TOR1, TOR2
* eukaryotic translation initiation factor 4E binding protein 1 (EIF4EBP1, K07205): human EIF4EBP1
* tuberous sclerosis 1 (TSC1, K07206): human TSC1
* tuberous sclerosis 2 (TSC2, K07207): human TSC2
* Ras homolog enriched in brain (RHEB, K07208): human RHEB; budding yeast RHB1
* GTPase KRas (KRAS, KRAS2, K07827): human KRAS; budding yeast RAS2, RAS1
* GTPase NRas (NRAS, K07828): human NRAS
* Ras-related protein R-Ras (RRAS, K07829): human RRAS
* Ras-related protein R-Ras2 (RRAS2, TC21, K07830): human RRAS2
* Ras-related protein M-Ras (MRAS, K07831): human MRAS
* Ras association domain-containing protein 5 (RASSF5, RAPL, K08015): human RASSF5
* homeodomain interacting protein kinase (HIPK, K08826) [EC 2.7.11.1]: human HIPK3, HIPK4, HIPK1, HIPK2
* GATA-binding protein 4 (GATA4, K09183): human GATA4
* transcription factor E2F2 (K09389): human E2F2
* forkhead box protein M (FOXM, K09406): human FOXM1
* forkhead box protein O3 (FOXO3, K09408): human FOXO3
* interleukin 8 (IL8, CXCL8, K10030): human CXCL8
* insulin-like growth factor-binding protein 3 (IGFBP3, K10138): human IGFBP3
* G1/S-specific cyclin-D2 (CCND2, K10151): human CCND2
* G1/S-specific cyclin-D3 (CCND3, K10152): human CCND3
* histone-binding protein RBBP4 (RBBP4, HAT2, K10752): human RBBP4; budding yeast MSI1, HAT2
* double-strand break repair protein MRE11 (MRE11, K10865): human MRE11; budding yeast MRE11
* DNA repair protein RAD50 (RAD50, K10866) [EC 3.6.-.-]: human RAD50; budding yeast RAD50
* nibrin (NBN, NBS1, K10867): human NBN
* HUS1 checkpoint protein (HUS1, K10903): human HUS1
* cell cycle checkpoint control protein RAD9A (RAD9A, K10994) [EC 3.1.11.2]: human RAD9A
* cell cycle checkpoint control protein RAD9B (RAD9B, K10995): human RAD9B
* NAD-dependent protein deacetylase sirtuin 1 (SIRT1, SIR2L1, K11411) [EC 2.3.1.286]: human SIRT1
* transforming growth factor beta-1 (TGFB1, K13375): human TGFB1
* transforming growth factor beta-2 (TGFB2, K13376): human TGFB2
* transforming growth factor beta-3 (TGFB3, K13377): human TGFB3
* sequestosome 1 (SQSTM1, K14381): human SQSTM1
* voltage-dependent anion channel protein 2 (VDAC2, K15040): human VDAC2; budding yeast POR2, POR1
* voltage-dependent anion channel protein 3 (VDAC3, K15041): human VDAC3
* retinoblastoma-like protein 2 (RBL2, K16332): human RBL2
* nuclear factor of activated T-cells, cytoplasmic 2 (NFATC2, NFAT1, K17332): human NFATC2
* nuclear factor of activated T-cells, cytoplasmic 3 (NFATC3, NFAT4, K17333): human NFATC3
* nuclear factor of activated T-cells, cytoplasmic 4 (NFATC4, NFAT3, K17334): human NFATC4
* transcription factor E2F1 (K17454): human E2F1
* butyrate response factor (ZFP36L, K18753): human ZFP36L1, ZFP36L2
* calcium uniporter protein, mitochondrial (MCU, K20858): human MCU
* adaptor protein CIKS (TRAF3IP2, ACT1, K21124): human TRAF3IP2
* myb-related protein B (MYBL2, B-MYB, K21769): human MYBL2
* G2/mitotic-specific cyclin-B2 (CCNB2, K21770): human CCNB2
* G2/mitotic-specific cyclin-B3 (CCNB3, K21771): human CCNB3
* protein lin-9 (LIN9, K21773): human LIN9
* protein lin-37 (LIN37, K21774): human LIN37
* protein lin-52 (LIN52, K21775): human LIN52
* protein lin-54 (LIN54, K21776): human LIN54
* mothers against decapentaplegic homolog 3 (SMAD3, K23605): human SMAD3
* killer cell immunoglobulin-like receptor 2DL4 (KIR2DL4, CD158D, K24231): human KIR2DL4

Compounds
* Hydrogen peroxide (C00027)
* Calcium cation (C00076)
* Phosphatidylinositol-3,4,5-trisphosphate (C05981)
* Sirolimus (C07909)
* Hydroxyl radical (C16844)

Related pathways
* Calcium signaling pathway (map04020)
* FoxO signaling pathway (map04068)
* Cell cycle (map04110)
* p53 signaling pathway (map04115)
* mTOR signaling pathway (map04150)

Cross-references
* GO: 0090398

References
* Munoz-Espin D and Serrano M. Cellular senescence: from physiology to pathology. Nat Rev Mol Cell Biol 15:482-96 (2014) doi:10.1038/nrm3823
* Childs BG et al. Cellular senescence in aging and age-related disease: from mechanisms to therapy. Nat Med 21:1424-35 (2015) doi:10.1038/nm.4000
* Sharpless NE and Sherr CJ. Forging a signature of in vivo senescence. Nat Rev Cancer 15:397-408 (2015) doi:10.1038/nrc3960
* Fridlyanskaya I et al. Senescence as a general cellular response to stress: A mini-review. Exp Gerontol 72:124-8 (2015) doi:10.1016/j.exger.2015.09.021
* Lujambio A. To clear, or not to clear (senescent cells)? That is the question. Bioessays 38 Suppl 1:S56-64 (2016) doi:10.1002/bies.201670910
* Di Mitri D and Alimonti A. Non-Cell-Autonomous Regulation of Cellular Senescence in Cancer. Trends Cell Biol 26:215-26 (2016) doi:10.1016/j.tcb.2015.10.005
* Francica P et al. Senescence as biologic endpoint following pharmacological targeting of receptor tyrosine kinases in cancer. Biochem Pharmacol 126:1-12 (2017) doi:10.1016/j.bcp.2016.08.022
* Bartling B. Cellular senescence in normal and premature lung aging. Z Gerontol Geriatr 46:613-22 (2013) doi:10.1007/s00391-013-0543-3
* Munoz-Espin D et al. Programmed cell senescence during mammalian embryonic development. Cell 155:1104-18 (2013) doi:10.1016/j.cell.2013.10.019
* Herranz N et al. TORn about SASP regulation. Cell Cycle 14:3771-2 (2015) doi:10.1080/15384101.2015.1105694
* Martin N and Bernard D. Calcium signaling and cellular senescence. Cell Calcium S0143-4160(17)30049-0 (2017) doi:10.1016/j.ceca.2017.04.001
* Farfariello V et al. Calcium homeostasis in cancer: A focus on senescence. Biochim Biophys Acta 1853:1974-9 (2015) doi:10.1016/j.bbamcr.2015.03.005
* McCarthy DA et al. Redox control of the senescence regulator interleukin-1alpha and the secretory phenotype. J Biol Chem 288:32149-59 (2013) doi:10.1074/jbc.M113.493841
* Donninger H et al. Ras signaling through RASSF proteins. Semin Cell Dev Biol 58:86-95 (2016) doi:10.1016/j.semcdb.2016.06.007
* Barnoud T et al. The role of the NORE1A tumor suppressor in Oncogene-Induced Senescence. Cancer Lett 400:30-36 (2017) doi:10.1016/j.canlet.2017.04.030
* Kang C et al. The DNA damage response induces inflammation and senescence by inhibiting autophagy of GATA4. Science 349:aaa5612 (2015) doi:10.1126/science.aaa5612
* Cao X and Li M. A New Pathway for Senescence Regulation. Genomics Proteomics Bioinformatics 13:333-5 (2015) doi:10.1016/j.gpb.2015.11.002
* Gire V and Dulic V. Senescence from G2 arrest, revisited. Cell Cycle 14:297-304 (2015) doi:10.1080/15384101.2014.1000134
* Mowla SN et al. Cellular senescence and aging: the role of B-MYB. Aging Cell 13:773-9 (2014) doi:10.1111/acel.12242
* Yao H et al. SIRT1 protects against emphysema via FOXO3-mediated reduction of premature senescence in mice. J Clin Invest 122:2032-45 (2012) doi:10.1172/JCI60132
* Hwang JW et al. Redox regulation of SIRT1 in inflammation and cellular senescence. Free Radic Biol Med 61:95-110 (2013) doi:10.1016/j.freeradbiomed.2013.03.015
* PubMed ids linked to this entry: 22546858, 23542362, 23982440, 24062309, 24238962, 24954210, 24981831, 25564883, 25764980, 26105537, 26404840, 26435346, 26564316, 26646499, 26697828, 26777575, 27288568, 27417123, 27574725, 28410770, 28455242
